Pathway: glycolysis
Organism: Clarkia franciscana

Class: Carbohydrate degradation

Sub-pathway: D-glyceraldehyde 3-phosphate and glycerone phosphate from D-glucose
Step 2 of 4: Glucose-6-phosphate isomerase, cytosolic 1, gene PGIC1, UniProt P54236, EC 5.3.1.9
  alpha-D-glucose 6-phosphate = beta-D-fructose 6-phosphate [RHEA:11816]
  Location: Cytoplasm
